Pathway figure: The mechanistic hypothesis described in  can also be used to explain the large difference in diastereoselectivity observed in reactions of cyclic alkenes as compared to acyclic internal alkenes
Paper: Palladium-Catalyzed Synthesis of 2,1′-Disubstituted Tetrahydrofurans from γ-Hydroxy Internal Alkenes. Evidence for Alkene Insertion into a Pd-O bond and Stereochemical Scrambling via β-Hydride Elimination. Michael B. Hay, et al. J Am Chem Soc. ;127(47):16468-16476. PMC2750864, SF5

Caption: The mechanistic hypothesis described in can also be used to explain the large difference in diastereoselectivity observed in reactions of cyclic alkenes as compared to acyclic internal alkenes. As shown in , intramolecular insertion of the cycloalkene into the Pd-O bond of palladium(aryl)(alkoxide) intermediate 53 derived from cyclic olefin substrate 1 would afford 54. Complex 54 contains a single β-hydrogen atom with a syn-relationship to the metal (H6α). Although H6α could potentially undergo β-hydride elimination to afford 55, the Pd(Ar)(H) complex cannot be transferred to the opposite face of the alkene to afford 56 through a mechanism analogous to that described in ; there is no pathway that would lead to a σ-alkyl palladium complex similar to 42 that could undergo a C-C bond rotation as depicted above (, 42 → 42′). In principle, the alkene 57 could be displaced from the metal and then reassociate on the opposite alkene face to afford 56. However, the intermediate LnPd(Ar)(H) complex 58 would be likely to undergo unimolecular C-H bond-forming reductive elimination at a much faster rate than bimolecular alkene coordination and insertion into the Pd-H bond. Thus, the mechanism outlined above predicts, as observed, that cyclic alkenes should be transformed with high levels of diastereoselectivity. The origins of the diminished stereo- and regioselectivity observed in reactions of sterically hindered aryl bromides with acyclic internal alkenes is not entirely clear, but may arise from changes in the relative rates of C-C bond-forming reductive elimination vs. β-hydride elimination, or from shifts in the equilibria shown in .
